The Archael N-terminal Transmembrane Domain Linked to a Sensor Kinase or MCP Domain (N-TM/SK/MCP) Family (TC 9.B.334)
============================================================

Transporter Classification Database family. Class 9: Incompletely Characterized Transport Systems; subclass 9.B: Putative transport proteins.

The Archaeal N-terminal Transmembrane Domain Linked to a Sensor Kinase or MCP Domain (N-TM/SK/MCP) Family These archaeal proteins have an N-terminal transmembrane domain followed by a SK or MCP domain. There seems to exhibit tremendous variation in the combinations of these domains. They are grouped together here as their primary function is probably determined by the hydrophilic domain. The transmembrane domains may serve as membrane anchors.